microRNA: mmu-miR-200b-3p
Species: Mus musculus
Database: miRTarBase
Content: experimentally tested microRNA to target interactions; genes are those of the organism named

Repressed targets with strong evidence (13):
- App (amyloid beta precursor protein): ELISA, Immunohistochemistry, qRT-PCR, Western blot; PMID 26345540
- Bmi1 (Bmi1 proto-oncogene, polycomb ring finger): Immunofluorescence, In situ hybridization, Luciferase reporter assay, Western blot (site GACAUAACAGGAAACAGUAUUG); PMID 20832727
- Cited2 (Cbp/p300-interacting transactivator, with Glu/Asp-rich carboxy-terminal domain, 2): Luciferase reporter assay, qRT-PCR; PMID 26450995
- Dcx (doublecortin): Western blot; PMID 23776576
- Flt1 (FMS-like tyrosine kinase 1): Luciferase reporter assay; PMID 21115742
- Jun (Jun proto-oncogene, AP-1 transcription factor subunit): Luciferase reporter assay, Western blot; PMID 27166182
- Pafah1b1 (platelet-activating factor acetylhydrolase, isoform 1b, subunit 1): Western blot; PMID 23776576
- Pkd1 (polycystin 1, transient receptor potential channel interacting): Luciferase reporter assay, Microarray, Northern blot, qRT-PCR, Western blot; PMID 23138483
- Rbfox2 (RNA binding protein, fox-1 homolog (C. elegans) 2): Luciferase reporter assay, Western blotting, qRT-PCR (site GCUUUCAGACCAUACAGUAUUC); PMID 36674797
- Suz12 (SUZ12 polycomb repressive complex 2 subunit): Immunofluorescence, Immunoprecipitaion, In situ hybridization, Luciferase reporter assay, Western blot; PMID 20832727
- Zeb1 (zinc finger E-box binding homeobox 1): qRT-PCR, Luciferase reporter assay; Reporter assay; Luciferase reporter assay, qRT-PCR, Western blot, /Chromatin Immunoprecipitation (ChIP) Assays; qRT-PCR, Luciferase reporter assay, Immunoblot, Microarray, Reporter assay, Other, Western blot, /Chromatin Immunoprecipitation (ChIP) Assays; PMID 19787069, 21049046, 18411277, 22247255, 21079000
- Zeb2 (zinc finger E-box binding homeobox 2): qRT-PCR, Luciferase reporter assay; Luciferase reporter assay, Western blot (site S3-5); Reporter assay; Luciferase reporter assay (site ttACCTTTGCACCAGCTTCAGTGTTA); qRT-PCR, Luciferase reporter assay, Western blot, Immunoblot, Microarray, Other, Reporter assay; PMID 19787069, 17585049, 21049046, 18411277, 24245745, 21079000
- Zfpm2 (zinc finger protein, multitype 2): Immunohistochemistry, qRT-PCR, Western blot; PMID 23788640

Weak evidence from HITS-CLIP, PMID 21258322 (3):
- Zfp459 (zinc finger protein 459)
- Sh2d4a (SH2 domain containing 4A)
- Bri3bp (Bri3 binding protein)

Weak evidence from HITS-CLIP, PMID 23142080 (5):
Mphosph9 Rassf10 Mtf2 Foxn3 Senp5

Weak evidence from HITS-CLIP, PMID 23597149 (2):
Fhod1, Ogfod1

Weak evidence from HITS-CLIP, PMID 25083871 (10):
- Cradd (CASP2 and RIPK1 domain containing adaptor with death domain)
- Ints6l (integrator complex subunit 6 like)
- Pkib (protein kinase inhibitor beta, cAMP dependent, testis specific)
- St3gal2 (ST3 beta-galactoside alpha-2,3-sialyltransferase 2)
- Plxnc1 (plexin C1)
- Rdh10 (retinol dehydrogenase 10 (all-trans))
- Ikzf5 (IKAROS family zinc finger 5)
- Map2 (microtubule-associated protein 2)
- Mgat3 (mannoside acetylglucosaminyltransferase 3)
- Rnf166 (ring finger protein 166)
